Reactions and enzymes of one metabolic pathway
-  (EC 1.14.19): griseophenone C + reduced [NADPH-hemoprotein reductase] + dioxygen = desmethyl-dehydro-dechlorogriseofulvin + oxidized [NADPH-hemoprotein reductase] + H2O
   note: natural substrates, generic, protein
   ids: MetaCyc RXN-16544
-  (EC 2.1.1): S-adenosyl-L-methionine + desmethyl-dehydro-dechlorogriseofulvin = dechloro-dehydrogriseofulvin + S-adenosyl-L-homocysteine + H+
   note: natural substrates
   ids: MetaCyc RXN-16545
-  (EC 1.3.1): dechloro-dehydrogriseofulvin + NADPH + H+ = dechlorogriseofulvin + NADP+
   note: natural substrates
   ids: MetaCyc RXN-16546
Gene names in square brackets are Swiss-Prot proteins with that EC number.

Pathway: dechlorogriseofulvin biosynthesis (MetaCyc pathway; reactions matched in BKMS-react)